sanggenone C
Mus musculus, Comparative Toxicogenomics Database, MeSH C477157

Sanggenone C results in increased expression of mRNA:
- Col1a1, Runx2, Tnfrsf11b (PMID 30217005)

Interactions in context:
- sanggenone C affects the localization of and affects the phosphorylation of and affects the expression of NFATC1 protein (PMID 28849031)
- sanggenone C inhibits the reaction [Lipopolysaccharides results in increased phosphorylation of and results in increased degradation of NFKBIA protein] (PMID 21612567)
- sanggenone C inhibits the reaction [Lipopolysaccharides results in increased expression of NOS2 protein] (PMID 21612567)

Effects on cell and tissue processes:
- sanggenone C results in increased cell death, in Cell Line, Tumor (PMID 21622138)
- sanggenone C results in increased positive regulation of alkaline phosphatase activity, in Skull, Osteoblasts, Cell Line (PMID 30217005)
- sanggenone C results in increased positive regulation of cell population proliferation, in Skull, Osteoblasts, Cell Line (PMID 30217005)
- sanggenone C inhibits the reaction [Lipopolysaccharides results in increased positive regulation of NF-kappaB transcription factor activity], in RAW 264.7 Cells (PMID 21612567)
- sanggenone C inhibits the reaction [[Lipopolysaccharides results in increased positive regulation of nitric oxide biosynthetic process] which results in increased abundance of Nitric Oxide], in RAW 264.7 Cells (PMID 21612567)
- sanggenone C results in increased positive regulation of osteoblast differentiation, in Skull, Osteoblasts, Cell Line (PMID 30217005)
